PAEP: pathway-derived functional interactions
Reactome functional interaction network. Organism: Homo sapiens.

- PAEP is acted on by [expression control] PGR, SP2.